POM33 (SGD:S000003946)
GO-CAM causal activity model. Organism: Saccharomyces cerevisiae S288C.

Other statements:
- POM33 (located in endoplasmic reticulum) [high throughput direct assay: PMID 14562095]
- POM33 (located in nuclear outer membrane) [match to sequence model: PMID 20498018]